EC 2.3.1.285: (13S,14R)-1,13-dihydroxy-N-methylcanadine 13-O-acetyltransferase (BRENDA)
Reaction: acetyl-CoA + (13S,14R)-1,13-dihydroxy-N-methylcanadine = (13S,14R)-13-O-acetyl-1-hydroxy-N-methylcanadine + CoA
Class: Transferases > Acyltransferases > Transferring groups other than aminoacyl groups
Synonyms: (13S,14R)-1,13-dihydroxy-N-methylcanadine 13-O-acetyltransferase, AT1
MetaCyc pathways: noscapine biosynthesis

Protein in Papaver somniferum: studied in [Dang 2015]; AT1 (I3PLR4) [Li 2018, Winzer 2012]
Substrates and products in Papaver somniferum: acetyl-CoA + (13S,14R)-1,13-dihydroxy-N-methylcanadine -> (13S,14R)-13-O-acetyl-1-hydroxy-N-methylcanadine + CoA [Li 2018]
KM in Papaver somniferum: 0.0165 mM for (13S,14R)-1,13-dihydroxy-N-methylcanadine (pH not specified in the publication, temperature not specified in the publication) [Dang 2015]; 0.0353 mM for acetyl-CoA (pH not specified in the publication, temperature not specified in the publication) [Dang 2015]
Function in Papaver somniferum: physiological function (silencing of the AT1 gene causes a significant reduction in both the relative abundance of corresponding transcript and the accumulation of noscapine in the latex of infected plants compared with empty vecxadtor controls) [Dang 2015]; physiological function (the enzyme participates in the biosynthesis of the noscapine. Elucidation of the biosynthetic pathway and the enzymes of the HN1 gene cluster) [Winzer 2012]
Source tissue in Papaver somniferum: fruit capsule [Winzer 2012]; stem [Winzer 2012]
Application in Papaver somniferum: synthesis (de novo production of noscapine in Saccharomyces cerevisiae, through the reconstruction of a biosynthetic pathway comprising over 30 enzymes from plants, bacteria, mammals, and yeast itself. Optimization of conditions leads to an over 18,000fold improvement from initial noscapine titers to about2.2 mg/l. By feeding modified tyrosine derivatives to the optimized noscapine-producing strain, microbial production of halogenated benzylisoquinoline alkaloids is possible) [Li 2018]
Names used in Papaver somniferum: AT1 [Dang 2015, Winzer 2012]; (13S,14R)-1,13-dihydroxy-N-methylcanadine 13-O-acetyltransferase [Winzer 2012]

References:
[Dang 2015] Dang, T.; Chen, X.; Facchini, P. Acetylation serves as a protective group in noscapine biosynthesis in opium poppy (2015), Nat. Chem. Biol., 11, 104-106 .
[Li 2018] Li, Y.; Li, S.; Thodey, K.; Trenchard, I.; Cravens, A.; Smolke, C. Complete biosynthesis of noscapine and halogenated alkaloids in yeast (2018), Proc. Natl. Acad. Sci. USA, 115, E3922-E3931 .
[Winzer 2012] Winzer, T.; Gazda, V.; He, Z.; Kaminski, F.; Kern, M.; Larson, T.R.; Li, Y.; Meade, F.; Teodor, R.; Vaistij, F.E.; Walker, C.; Bowser, T.A.; Graham, I.A. A Papaver somniferum 10-gene cluster for synthesis of the anticancer alkaloid noscapine (2012), Science, 336, 1704-1708.